MNXR202557: reaction in the MetaNetX namespace

Reaction: 3-aminohexane + NADP(+) + H2O = hexan-3-one + H(+) + NH4(+) + NADPH
Mass and charge balanced.

The same reaction in each source database:
- Rhea 76943: 3-aminohexane + NADP(+) + H2O = hexan-3-one + NH4(+) + NADPH + H(+)
